EC 1.2.4.2: oxoglutarate dehydrogenase (succinyl-transferring) (BRENDA) (part 3 of 3)

Protein in Brassica oleracea: studied in [Karam 1989]
Reaction and mechanism in Brassica oleracea: 2-oxoglutarate + [dihydrolipoyllysine-residue succinyltransferase] lipoyllysine = [dihydrolipoyllysine-residue succinyltransferase] S-succinyldihydrolipoyllysine + CO2 (2-oxoglutarate dehydrogenase complex consists of 3 enzymes: E1 (alpha-ketoglutarate dehydrogenase, EC 1.2.4.2), E2 (dihydrolipoyl transsuccinylase, EC 2.3.1.61), E3 (dihydrolipoyl dehydrogenase, EC 1.8.1.4)) [Karam 1989]; 2-oxoglutarate + [dihydrolipoyllysine-residue succinyltransferase] lipoyllysine = [dihydrolipoyllysine-residue succinyltransferase] S-succinyldihydrolipoyllysine + CO2 (the enzyme complex catalyzes the reaction : 2-oxoglutarate + CoA + NAD+--> succinyl-CoA + CO2 + NADH, the following partial reactions are catalyzed: 1. HOOC(CH2)2COCOOH + (thiamine diphosphate)-E1--> (HOOC(CH2)2 CHOH-thiamine-diphosphate)-E1 + CO2, 2. (HOOC(CH2)2CH OH-thiamine-diphosphate)-E1 + (LipS2)-E2--> (HOOC(CH)2 CO-(SLipSH))-E2 + (thiamine-diphosphate)-E1, 3. (HOOC(CH2)2CO-(SLipSH))-E2 + HSCoA--> (Lip(SH)2)-E2 + HOOC(CH2)2CO-SCoA, 4. (Lip(SH)2)-E2 + E3-FAD--> (LipS2)-E2 + reduced E3-FAD, 5. reduced E3-FAD + NAD+--> E3-FAD + NADH) [Karam 1989]
Substrates and products in Brassica oleracea: 2-oxoglutarate + lipoamide -> S-succinyldihydrolipoamide + CO2 [Karam 1989]
Cofactors in Brassica oleracea: thiamine diphosphate (required , 2-oxoglutarate dehydrogenase complex) [Karam 1989]
KM in Brassica oleracea: 0.116 mM for 2-oxoglutarate (pH 7.0) [Karam 1989]; 0.564 mM for 2-oxoglutarate (pH 7.4) [Karam 1989]
Localisation in Brassica oleracea: mitochondrion [Karam 1989]
Source tissue in Brassica oleracea: floret [Karam 1989]
pH optimum in Brassica oleracea: 7.4 [Karam 1989]
Purification in Brassica oleracea: partial, 2-oxoglutarate dehydrogenase complex [Karam 1989]

Protein in Azotobacter vinelandii: studied in [Schulze 1990]
Reaction and mechanism in Azotobacter vinelandii: 2-oxoglutarate + [dihydrolipoyllysine-residue succinyltransferase] lipoyllysine = [dihydrolipoyllysine-residue succinyltransferase] S-succinyldihydrolipoyllysine + CO2 (2-oxoglutarate dehydrogenase complex consists of 3 enzymes: E1 (alpha-ketoglutarate dehydrogenase, EC 1.2.4.2), E2 (dihydrolipoyl transsuccinylase, EC 2.3.1.61), E3 (dihydrolipoyl dehydrogenase, EC 1.8.1.4)) [Schulze 1990]; 2-oxoglutarate + [dihydrolipoyllysine-residue succinyltransferase] lipoyllysine = [dihydrolipoyllysine-residue succinyltransferase] S-succinyldihydrolipoyllysine + CO2 (the enzyme complex catalyzes the reaction : 2-oxoglutarate + CoA + NAD+--> succinyl-CoA + CO2 + NADH, the following partial reactions are catalyzed: 1. HOOC(CH2)2COCOOH + (thiamine diphosphate)-E1--> (HOOC(CH2)2 CHOH-thiamine-diphosphate)-E1 + CO2, 2. (HOOC(CH2)2CH OH-thiamine-diphosphate)-E1 + (LipS2)-E2--> (HOOC(CH)2 CO-(SLipSH))-E2 + (thiamine-diphosphate)-E1, 3. (HOOC(CH2)2CO-(SLipSH))-E2 + HSCoA--> (Lip(SH)2)-E2 + HOOC(CH2)2CO-SCoA, 4. (Lip(SH)2)-E2 + E3-FAD--> (LipS2)-E2 + reduced E3-FAD, 5. reduced E3-FAD + NAD+--> E3-FAD + NADH) [Schulze 1990]
Substrates and products in Azotobacter vinelandii: 2-oxoglutarate + lipoamide -> S-succinyldihydrolipoamide + CO2 [Schulze 1990]
Subunits in Azotobacter vinelandii: x * 105687, 2-oxoglutarate dehydrogenase subunit, calculation from nucleotide sequence [Schulze 1990]; x * 103000, 2-oxoglutarate dehydrogenase subunit, SDS-PAGE [Schulze 1990]
Molecular weight in Azotobacter vinelandii: 103000 Da (x * 103000, 2-oxoglutarate dehydrogenase subunit, SDS-PAGE) [Schulze 1990]; 105687 Da (x * 105687, 2-oxoglutarate dehydrogenase subunit, calculation from nucleotide sequence) [Schulze 1990]
Cloning in Azotobacter vinelandii: 2-oxoglutarate dehydrogenase component E1o of the 2-oxoglutarate dehydrogenase complex [Schulze 1990]

Protein in Bos taurus: studied in [De Marcucci 1986, Hunter 1986]
Reaction and mechanism in Bos taurus: 2-oxoglutarate + [dihydrolipoyllysine-residue succinyltransferase] lipoyllysine = [dihydrolipoyllysine-residue succinyltransferase] S-succinyldihydrolipoyllysine + CO2 (2-oxoglutarate dehydrogenase complex consists of 3 enzymes: E1 (alpha-ketoglutarate dehydrogenase, EC 1.2.4.2), E2 (dihydrolipoyl transsuccinylase, EC 2.3.1.61), E3 (dihydrolipoyl dehydrogenase, EC 1.8.1.4)) [De Marcucci 1986, Hunter 1986]; 2-oxoglutarate + [dihydrolipoyllysine-residue succinyltransferase] lipoyllysine = [dihydrolipoyllysine-residue succinyltransferase] S-succinyldihydrolipoyllysine + CO2 (the enzyme complex catalyzes the reaction : 2-oxoglutarate + CoA + NAD+--> succinyl-CoA + CO2 + NADH, the following partial reactions are catalyzed: 1. HOOC(CH2)2COCOOH + (thiamine diphosphate)-E1--> (HOOC(CH2)2 CHOH-thiamine-diphosphate)-E1 + CO2, 2. (HOOC(CH2)2CH OH-thiamine-diphosphate)-E1 + (LipS2)-E2--> (HOOC(CH)2 CO-(SLipSH))-E2 + (thiamine-diphosphate)-E1, 3. (HOOC(CH2)2CO-(SLipSH))-E2 + HSCoA--> (Lip(SH)2)-E2 + HOOC(CH2)2CO-SCoA, 4. (Lip(SH)2)-E2 + E3-FAD--> (LipS2)-E2 + reduced E3-FAD, 5. reduced E3-FAD + NAD+--> E3-FAD + NADH) [De Marcucci 1986, Hunter 1986]
Substrates and products in Bos taurus: 2-oxoglutarate + lipoamide -> S-succinyldihydrolipoamide + CO2 [De Marcucci 1986, Hunter 1986]
Cofactors in Bos taurus: thiamine diphosphate (required , 2-oxoglutarate dehydrogenase complex) [De Marcucci 1986]
Source tissue in Bos taurus: heart [De Marcucci 1986, Hunter 1986]; kidney [Hunter 1986]
Post-translational modification in Bos taurus: proteolytic modification (the precursor of 2-oxoglutarate dehydrogenase component of the complex has a MW of 98000 Da, compared to 96000 Da of the mature form) [De Marcucci 1986]; proteolytic modification (the initial cytoplasmic translation product of the 2-oxoglutarate dehydrogenase component of the complex is 1500-3000 Da greater than in the mature enzyme) [Hunter 1986]

Protein in Saccharomyces cerevisiae: studied in [Repetto 1989, Nichols 1994]
Reaction and mechanism in Saccharomyces cerevisiae: 2-oxoglutarate + [dihydrolipoyllysine-residue succinyltransferase] lipoyllysine = [dihydrolipoyllysine-residue succinyltransferase] S-succinyldihydrolipoyllysine + CO2 (2-oxoglutarate dehydrogenase complex consists of 3 enzymes: E1 (alpha-ketoglutarate dehydrogenase, EC 1.2.4.2), E2 (dihydrolipoyl transsuccinylase, EC 2.3.1.61), E3 (dihydrolipoyl dehydrogenase, EC 1.8.1.4)) [Repetto 1989]; 2-oxoglutarate + [dihydrolipoyllysine-residue succinyltransferase] lipoyllysine = [dihydrolipoyllysine-residue succinyltransferase] S-succinyldihydrolipoyllysine + CO2 (the enzyme complex catalyzes the reaction : 2-oxoglutarate + CoA + NAD+--> succinyl-CoA + CO2 + NADH, the following partial reactions are catalyzed: 1. HOOC(CH2)2COCOOH + (thiamine diphosphate)-E1--> (HOOC(CH2)2 CHOH-thiamine-diphosphate)-E1 + CO2, 2. (HOOC(CH2)2CH OH-thiamine-diphosphate)-E1 + (LipS2)-E2--> (HOOC(CH)2 CO-(SLipSH))-E2 + (thiamine-diphosphate)-E1, 3. (HOOC(CH2)2CO-(SLipSH))-E2 + HSCoA--> (Lip(SH)2)-E2 + HOOC(CH2)2CO-SCoA, 4. (Lip(SH)2)-E2 + E3-FAD--> (LipS2)-E2 + reduced E3-FAD, 5. reduced E3-FAD + NAD+--> E3-FAD + NADH) [Repetto 1989, Nichols 1994]
Natural substrates and products in Saccharomyces cerevisiae: 2-oxoglutarate + lipoamide -> S-succinyldihydrolipoamide + CO2 (transcription of the 2-oxoglutarate dehydrogenase component of the 2-oxoglutarate dehydrogenase complex is regulated by glucose and activated by the products of HAP2 and HAP3) [Repetto 1989]
Substrates and products in Saccharomyces cerevisiae: 2-oxoglutarate + lipoamide -> S-succinyldihydrolipoamide + CO2 [Repetto 1989, Nichols 1994]
Metals and ions in Saccharomyces cerevisiae: Ca2+ (no activation) [Nichols 1994]
Activators (+) in Saccharomyces cerevisiae: ADP (stimulates) [Nichols 1994]
Cloning in Saccharomyces cerevisiae: KGD1 gene encoding the 2-oxoglutarate dehydrogenase component of the 2-oxoglutarate dehydrogenase complex [Repetto 1989]

Protein in Plasmodium falciparum: enzyme E1o is a component of the alpha-ketoglutarate dehydrogenase multienzyme complex KGDH [McMillan 2005]
Natural substrates and products in Plasmodium falciparum: 2-oxoglutarate + [dihydrolipoyllysine-residue succinyltransferase] lipoyllysine => [dihydrolipoyllysine-residue succinyltransferase] S-succinyldihydrolipoyllysine + CO2 [McMillan 2005]
Cofactors in Plasmodium falciparum: NAD+ [McMillan 2005]; thiamine diphosphate [McMillan 2005]
Localisation in Plasmodium falciparum: mitochondrion (enzyme E1o contains mitochondrial targeting sequence) [McMillan 2005]; enzyme complex is expressed during erythrocytic stage of the parasite [McMillan 2005]
Cloning in Plasmodium falciparum: enzyme E1o is located on chromosome 8 [McMillan 2005]
Names used in Plasmodium falciparum: E1o (component of the alpha-ketoglutarate dehydrogenase multienzyme complex KGDH consisting of components E1o, EC 1.2.4.2, E2, EC 2.1.3.6, and E3, EC 1.8.1.4) [McMillan 2005]

Protein in Bacillus subtilis: studied in [Carlsson 1989]
Reaction and mechanism in Bacillus subtilis: 2-oxoglutarate + [dihydrolipoyllysine-residue succinyltransferase] lipoyllysine = [dihydrolipoyllysine-residue succinyltransferase] S-succinyldihydrolipoyllysine + CO2 (2-oxoglutarate dehydrogenase complex consists of 3 enzymes: E1 (alpha-ketoglutarate dehydrogenase, EC 1.2.4.2), E2 (dihydrolipoyl transsuccinylase, EC 2.3.1.61), E3 (dihydrolipoyl dehydrogenase, EC 1.8.1.4)) [Carlsson 1989]; 2-oxoglutarate + [dihydrolipoyllysine-residue succinyltransferase] lipoyllysine = [dihydrolipoyllysine-residue succinyltransferase] S-succinyldihydrolipoyllysine + CO2 (the enzyme complex catalyzes the reaction : 2-oxoglutarate + CoA + NAD+--> succinyl-CoA + CO2 + NADH, the following partial reactions are catalyzed: 1. HOOC(CH2)2COCOOH + (thiamine diphosphate)-E1--> (HOOC(CH2)2 CHOH-thiamine-diphosphate)-E1 + CO2, 2. (HOOC(CH2)2CH OH-thiamine-diphosphate)-E1 + (LipS2)-E2--> (HOOC(CH)2 CO-(SLipSH))-E2 + (thiamine-diphosphate)-E1, 3. (HOOC(CH2)2CO-(SLipSH))-E2 + HSCoA--> (Lip(SH)2)-E2 + HOOC(CH2)2CO-SCoA, 4. (Lip(SH)2)-E2 + E3-FAD--> (LipS2)-E2 + reduced E3-FAD, 5. reduced E3-FAD + NAD+--> E3-FAD + NADH) [Carlsson 1989]
Substrates and products in Bacillus subtilis: 2-oxoglutarate + lipoamide -> S-succinyldihydrolipoamide + CO2 [Carlsson 1989]
Subunits in Bacillus subtilis: x * 110000, SDS-PAGE [Carlsson 1989]
Molecular weight in Bacillus subtilis: 110000 Da (x * 110000, SDS-PAGE) [Carlsson 1989]
Cloning in Bacillus subtilis: 2-oxoglutarate dehydrogenase component E1o, expression in Escherichia coli [Carlsson 1989]

Protein in Pseudomonas fluorescens: strain ATCC 13525 [Mailloux 2009]
Substrates and products in Pseudomonas fluorescens: 2-oxoglutarate + [dihydrolipoyllysine-residue succinyltransferase] lipoyllysine -> [dihydrolipoyllysine-residue succinyltransferase] S-succinyldihydrolipoyllysine + CO2 [Mailloux 2009]
Cofactors in Pseudomonas fluorescens: NAD+ [Mailloux 2009]
Inhibitors (-) in Pseudomonas fluorescens: KGDH is sharply decreased in cells challenged with menadione, treatment of cellular extracts from the menadione-exposed cells with 5 mM dithiothreitol partially restores the activity of KGDH, KGDH levels are diminished when ammonium is utilized as the nitrogen source [Mailloux 2009]
Names used in Pseudomonas fluorescens: alpha-ketoglutarate dehydrogenase [Mailloux 2009]; KG dehydrogenase [Mailloux 2009]; KGDH [Mailloux 2009]

Protein in Brassica rapa / Pisum sativum: studied in [Dry 1987]
Reaction and mechanism in Brassica rapa / Pisum sativum: 2-oxoglutarate + [dihydrolipoyllysine-residue succinyltransferase] lipoyllysine = [dihydrolipoyllysine-residue succinyltransferase] S-succinyldihydrolipoyllysine + CO2 (the enzyme complex catalyzes the reaction : 2-oxoglutarate + CoA + NAD+--> succinyl-CoA + CO2 + NADH, the following partial reactions are catalyzed: 1. HOOC(CH2)2COCOOH + (thiamine diphosphate)-E1--> (HOOC(CH2)2 CHOH-thiamine-diphosphate)-E1 + CO2, 2. (HOOC(CH2)2CH OH-thiamine-diphosphate)-E1 + (LipS2)-E2--> (HOOC(CH)2 CO-(SLipSH))-E2 + (thiamine-diphosphate)-E1, 3. (HOOC(CH2)2CO-(SLipSH))-E2 + HSCoA--> (Lip(SH)2)-E2 + HOOC(CH2)2CO-SCoA, 4. (Lip(SH)2)-E2 + E3-FAD--> (LipS2)-E2 + reduced E3-FAD, 5. reduced E3-FAD + NAD+--> E3-FAD + NADH) [Dry 1987]
Substrates and products in Brassica rapa / Pisum sativum: 2-oxoglutarate + lipoamide -> S-succinyldihydrolipoamide + CO2 [Dry 1987]
Localisation in Brassica rapa / Pisum sativum: mitochondrion [Dry 1987]
Source tissue in Brassica rapa / Pisum sativum: leaf [Dry 1987]

Protein in Cupriavidus necator: studied in [Hein 1996]
Reaction and mechanism in Cupriavidus necator: 2-oxoglutarate + [dihydrolipoyllysine-residue succinyltransferase] lipoyllysine = [dihydrolipoyllysine-residue succinyltransferase] S-succinyldihydrolipoyllysine + CO2 (the enzyme complex catalyzes the reaction : 2-oxoglutarate + CoA + NAD+--> succinyl-CoA + CO2 + NADH, the following partial reactions are catalyzed: 1. HOOC(CH2)2COCOOH + (thiamine diphosphate)-E1--> (HOOC(CH2)2 CHOH-thiamine-diphosphate)-E1 + CO2, 2. (HOOC(CH2)2CH OH-thiamine-diphosphate)-E1 + (LipS2)-E2--> (HOOC(CH)2 CO-(SLipSH))-E2 + (thiamine-diphosphate)-E1, 3. (HOOC(CH2)2CO-(SLipSH))-E2 + HSCoA--> (Lip(SH)2)-E2 + HOOC(CH2)2CO-SCoA, 4. (Lip(SH)2)-E2 + E3-FAD--> (LipS2)-E2 + reduced E3-FAD, 5. reduced E3-FAD + NAD+--> E3-FAD + NADH) [Hein 1996]
Substrates and products in Cupriavidus necator: 2-oxoglutarate + lipoamide -> S-succinyldihydrolipoamide + CO2 [Hein 1996]
Cloning in Cupriavidus necator: gene odhL encodes the 2-oxoglutarate dehydrogenase component of the multienenzyme complex, expression in Escherichia coli in kgdA mutant of Pseudomonas putida JS347 [Hein 1996]

Protein in Corynebacterium glutamicum ATCC 13032: studied in [Hoffelder 2010]
Natural substrates and products in Corynebacterium glutamicum ATCC 13032: 2-oxoglutarate + [dihydrolipoyllysine-residue succinyltransferase] lipoyllysine -> [dihydrolipoyllysine-residue succinyltransferase] S-succinyldihydrolipoyllysine + CO2 [Hoffelder 2010]; OdhA can utilize free dihydrodilipoamide to perform the E2 reaction specifically with succinyl-CoA. OdhA specifically catalyzes the E1 and E2 reaction to convert 2-oxoglutarate to succinyl-CoA but fully relies on the lipoyl residues provided by AceF involved in the reactions to convert pyruvate to acetyl-CoA [Hoffelder 2010]

Protein in Mycolicibacterium smegmatis ATCC 700084: kgd (A0R2B1) (cf. EC 4.1.1.71, EC 2.2.1.5 and EC 2.3.1.61) [Wagner 2019]
Substrates and products in Mycolicibacterium smegmatis ATCC 700084: 2-oxoglutarate + 2,6-dichlorophenolindophenol -> ? [Wagner 2019]

Protein in Mycolicibacterium smegmatis mc(2)155: kgd (A0R2B1) [Wagner 2019]
Substrates and products in Mycolicibacterium smegmatis mc(2)155: 2-oxoglutarate + 2,6-dichlorophenolindophenol -> ? [Wagner 2019]

Protein in no activity in Mycobacterium tuberculosis: studied in [Tian 2005]

References:
[Schulze 1990] Schulze, E.; Westphal, A.H.; Hanemaaijer, R.; de Kok A. The 2-oxoglutarate dehydrogenase complex from Azotobacter vinelandii. 1. Molecular cloning and sequence analysis of the gene encoding the 2-oxoglutarate dehydrogenase component (1990), Eur. J. Biochem., 187, 229-234.
[Carlsson 1989] Carlsson, P.; Hederstedt, L. Genetic characterization of Bacillus subtilis odhA and odhB, encoding 2-oxoglutarate dehydrogenase and dihydrolipoamide transsuccinylase, respectively (1989), J. Bacteriol., 171, 3667-3672.
[Repetto 1989] Repetto, B.; Tzagoloff, A. Structure and regulation of KGD1, the structural gene for yeast alpha-ketoglutarate dehydrogenase (1989), Mol. Cell. Biol., 9, 2695-2705.
[Karam 1989] Karam, G.A.; Bishop, S.H. alpha-Ketoglutarate dehydrogenase from cauliflower mitochondria: preparation and reactivity with substrates (1989), Phytochemistry, 28, 3291-3293.
[Dry 1987] Dry, I.B.; Wiskich, J.T. 2-Oxoglutarate dehydrogenase and pyruvate dehydrogenase activities in plant mitochondria: interaction via a common coenzyme a pool (1987), Arch. Biochem. Biophys., 257, 92-99.
[De Marcucci 1986] De Marcucci, O.G.L.; Hunter, A.; Lindsay, J.G. Precursor forms of the constituent polypeptides of pyruvate dehydrogenase and 2-oxoglutarate dehydrogenase complexes from ox heart (1986), Biochem. Soc. Trans., 14, 870.
[Hunter 1986] Hunter, A.; Lindsay, J.G. Immunological and biosynthetic studies on the mammalian 2-oxoglutarate dehydrogenase multienzyme complex (1986), Eur. J. Biochem., 155, 103-109.
[Hein 1996] Hein, S.; Steinbuechel, A. Cloning and characterization of the Alcaligenes eutrophus 2-oxoglutarate dehydrogenase complex (1996), FEMS Microbiol. Lett., 136, 231-238.
[Nichols 1994] Nichols, B.J.; Rigoulet, M.; Denton, R.M. Comparison of the effects of Ca2+, adenine nucleotides and pH on the kinetic properties of mitochondrial NAD+-isocitrate dehydrogenase and oxoglutarate dehydrogenase from the yeast Saccharomyces cerevisiae and rat heart (1994), Biochem. J., 303, 461-465.
[McMillan 2005] McMillan, P.J.; Stimmler, L.M.; Foth, B.J.; McFadden, G.I.; Mueller, S. The human malaria parasite Plasmodium falciparum possesses two distinct dihydrolipoamide dehydrogenases (2005), Mol. Microbiol., 55, 27-38.
[Tian 2005] Tian, J.; Bryk, R.; Shi, S.; Erdjument-Bromage, H.; Tempst, P.; Nathan, C. Mycobacterium tuberculosis appears to lack alpha-ketoglutarate dehydrogenase and encodes pyruvate dehydrogenase in widely separated genes (2005), Mol. Microbiol., 57, 859-868.
[Mailloux 2009] Mailloux, R.J.; Singh, R.; Brewer, G.; Auger, C.; Lemire, J.; Appanna, V.D. alpha-Ketoglutarate dehydrogenase and glutamate dehydrogenase work in tandem to modulate the antioxidant alpha-ketoglutarate during oxidative stress in Pseudomonas fluorescens (2009), J. Bacteriol., 191, 3804-3810.
[Hoffelder 2010] Hoffelder, M.; Raasch, K.; van Ooyen, J.; Eggeling, L. The E2 domain of OdhA of Corynebacterium glutamicum has succinyltransferase activity dependent on lipoyl residues of the acetyltransferase AceF (2010), J. Bacteriol., 192, 5203-5211.
[Wagner 2019] Wagner, T.; Boyko, A.; Alzari, P.M.; Bunik, V.I.; Bellinzoni, M. Conformational transitions in the active site of mycobacterial 2-oxoglutarate dehydrogenase upon binding phosphonate analogues of 2-oxoglutarate From a Michaelis-like complex to ThDP adducts (2019), J. Struct. Biol., 208, 182-190 .